Causal activity model. Organism: Mus musculus.

1. activity of Mir1934 [direct assay: PMID 27013351]
   part of: cellular response to tumor necrosis factor [PMID 27013351]
2. activity of Mir1934 [direct assay: PMID 27013351]
   is causally upstream of or within, negative effect (-) step 3 (gene expression) [direct assay: PMID 27013351] (3T3-L1 adipocytes)
3. gene expression
   input: Il6 [PMID 27013351]; Spe1r [PMID 27013351]

Gene products: Il6, Mir1934, Spe1r

Model: mir1934 PMID:27013351